# vomeronasal
Organism: Homo sapiens
Source: HGNC, functional category of intercellular communication
Parent category: receptor

Members (6):
VN1R1, VN1R17P, VN1R2, VN1R3, VN1R4, VN1R5